aminochrome 1
Homo sapiens, Comparative Toxicogenomics Database, MeSH C091584

Interactions in context:
- NQO1 protein inhibits the reaction [aminochrome 1 promotes the reaction [SNCA protein binds to SNCA protein]] (PMID 25634539)
- aminochrome 1 promotes the reaction [SNCA protein binds to SNCA protein] (PMID 25634539)

Effects on cell and tissue processes:
- [Dicumarol co-treated with aminochrome 1] results in increased cell death, in Brain, Astrocytes, Cell Line, Tumor (PMID 27168424)
- GSTM2 protein affects the reaction [[Dicumarol co-treated with aminochrome 1] results in increased cell death], in Brain, Astrocytes, Cell Line, Tumor (PMID 27168424)
